Category: Schizophrenia and related disorders
Organism: Homo sapiens
Source: DisGeNet, disease

Members (8):
1. ARVCF, CYP1A2, CYP2D6, CYP3A5, DLG2, FUT8, IL1RAPL1, SYN3